20-dehydro,23-deoxy-O-mycaminosyltylonolide (cpd33534) in ModelSEED biochemistry

formula C31H54NO9, charge 1, mass 584.769; SMILES CC[C@H]1OC(=O)C[C@@H](O)[C@H](C)[C@@H](O[C@@H]2O[C@H](C)[C@@H](O)[C@H]([NH+](C)C)[C@H]2O)[C@@H](CCO)C[C@@H](C)C(=O)/C=C/C(C)=C/[C@@H]1C; InChIKey XQKWQTHDMFMQOD-CQGKBTLCSA-O

Synonyms: 20-hydroxy-5-O-mycaminosyltylactone

MetaCyc CPD-15946

Formed in:
- O2 + 2 H+ + 5-O-beta-D-Mycaminosyltylactone + 2 Reduced-ferredoxins <=> H2O + 2 Oxidized-ferredoxins + 20-dehydro,23-deoxy-O-mycaminosyltylonolide (rxn45805)
Consumed in:
- O2 + 2 H+ + 2 Reduced-ferredoxins + 20-dehydro,23-deoxy-O-mycaminosyltylonolide <=> 2 H2O + 2 Oxidized-ferredoxins + 20-Oxo-5-O-beta-mycaminosyltylactone (rxn48491)